abnormal, placental vasculature morphology
Key event 1891, AOP-Wiki

Level of organisation: Tissue
Upstream events: reduced production, VEGF
Downstream events: increase, placental insufficiency

Part of:
- AhR activation leading to preeclampsia (AOP 151, as key event)